Organism: Pseudomonas aeruginosa PAO1
Source: PAMDB

Metabolites:
Hydrogen ion; Water; Ammonium; pyruvate; L-Serine; 2-iminopropanoate; 2-aminoprop-2-enoate

Pathway: L-serine degradation (SERDEG-PWY)